An example illustrating that DoL does not reduce the overall metabolic burden
Designing microbial communities to maximize the thermodynamic driving force for the production of chemicals. Pavlos Stephanos Bekiaris, et al. PLoS Comput Biol. 2021 Jun;17(6):e1009093. PMC8232427, F1

(A) Basic idea of DoL: a two-step pathway converting a substrate S to a product P via the two reactions R1 (catalyzed by enzyme E1) and R2 (catalyzed by enzyme E2) in a single strain is split into two parts each being performed by one dedicated strain. (B) Assuming an identical total amount of biomass, the metabolic burden (enzyme cost per biomass) is identical for the single strain and the DoL solution.
